MNXR187024: CYP79A1

Reaction: Reduced flavin (MNXM728242) + O2 (MNXM735438) + L-tyrosine (MNXM76) = Flavin (MNXM729101) + N-hydroxy-L-tyrosine (MNXM731390) + H2O (WATER)
Not balanced or not checked.
Compounds:
- Reduced flavin (MNXM728242; seedM:cpd21035), C12H11N4O2*, charge 0, SMILES [*]N1C2=CC(C)=C(C)C=C2NC2C(=O)NC(=O)N=C21
- O2 (MNXM735438; chebi:15379), O2, charge 0, SMILES O=O
- L-tyrosine (MNXM76; chebi:58315), C9H11NO3, charge 0, SMILES [NH3+][C@@H](CC1=CC=C(O)C=C1)C(=O)[O-]
- Flavin (MNXM729101; seedM:cpd11630), C12H9N4O2*, charge 0, SMILES [*]N1C2=CC(C)=C(C)C=C2N=C2C(=O)NC(=O)N=C21
- N-hydroxy-L-tyrosine (MNXM731390; chebi:58547), C9H10NO4, charge -1, SMILES O=C([O-])[C@H](CC1=CC=C(O)C=C1)NO
- H2O (WATER; mnx:WATER), H2O, charge 0, SMILES [H]O[H]

The same reaction in each source database:
- ModelSEED rxn46704 (CYP79A1): O2 + L-Tyrosine + Reduced flavin = H2O + 2 H+ + N-Hydroxy-L-tyrosine + Flavin
